D-alanyl-[D-alanyl-carrier protein] (cpd42638) in ModelSEED biochemistry

Formed in:
- ATP + D-Alanine + holo-[D-alanyl-carrier protein] <=> PPi + AMP + D-alanyl-[D-alanyl-carrier protein] (rxn53832)
- (D-alanyl)adenylate + holo-[D-alanyl-carrier protein] <=> AMP + H+ + D-alanyl-[D-alanyl-carrier protein] (rxn53833)